MNXR184295: reaction in the MetaNetX namespace

Reaction: a citryl-holo [citrate lyase acyl-carrier protein] (MNXM147971) = oxaloacetate (MNXM46) + CITRATE-LYASE (MNXM730566)
Mass and charge balanced.
Compounds:
- a citryl-holo [citrate lyase acyl-carrier protein] (MNXM147971; metacycM:Citrate-Lyase-Citryl-Form), C35H49N8O27P3S*2, charge -4, SMILES [*][NH2+][C@@H](COP(=O)([O-])OC[C@H]1O[C@H](O[C@@H]2[C@H](O)[C@@H](COP(=O)([O-])OP(=O)([O-])OCC(C)(C)[C@@H](O)C(=O)NCCC(=O)NCCSC(=O)CC(O)(CC(=O)[O-])C(=O)[O-])O[C@H]2N2C=NC3=C2N=CN=C3N)[C@H](O)[C@@H]1O)C([*])=O
- oxaloacetate (MNXM46; chebi:16452), C4H2O5, charge -2, SMILES O=C([O-])CC(=O)C(=O)[O-]
- CITRATE-LYASE (MNXM730566; seedM:cpd22526), C31H47N8O22P3S*2, charge -2, SMILES [*][NH2+][C@@H](COP(=O)([O-])OC[C@H]1O[C@H](O[C@@H]2[C@H](O)[C@@H](COP(=O)([O-])OP(=O)([O-])OCC(C)(C)[C@@H](O)C(=O)NCCC(=O)NCCSC(C)=O)O[C@H]2N2C=NC3=C(N)N=CN=C32)[C@H](O)[C@@H]1O)C([*])=O

The same reaction in each source database:
- ModelSEED rxn41880: Citrate-Lyase-Citryl-Form = Oxaloacetate + CITRATE-LYASE
